AmtR regulon
Corynebacterium diphtheriae NCTC 13129, RegPrecise 3

Biological process: Nitrogen metabolism
Effector: GlnK-AMP, signal transduction protein
Regulator family: TetR
Regulator locus tag: DIP0846
Regulog: AmtR - Corynebacteriaceae
Regulator type: Transcription factor
Regulation mode: repressor
Size: 6 genes in 3 operons
Method: comparative genomics reconstruction; positions are relative to the first gene's start codon

Regulated operons:
- glnA. Site: TTTTTTGATAGCTCTATAGATAAT at -117 (score 5.4). Genes: glnA (DIP1644): Glutamine synthetase type I (EC 6.3.1.2).
- cg2181-cg2182-cg2183-cg2184. Site: TAAAACTATTATTTGATAGTTTTA at -162 (score 4). Genes: cg2181 (DIP0956): Predicted ABC transporter, substrate-binding protein; cg2182 (DIP0957): Predicted ABC transporter, permease protein 1; cg2183 (DIP0958): Predicted ABC transporter, permease protein 2; cg2184 (DIP0959): Predicted ABC transporter, ATP-binding protein.
- gdh. Site: ACTTTCGATAGTTCAATAGGAATT at -156 (score 5.3). Genes: gdh (DIP1547): NADP-specific glutamate dehydrogenase (EC 1.4.1.4).
